N-(benzyloxycarbonyl)-phenylalanyl-tyrosinal
Homo sapiens, Comparative Toxicogenomics Database, MeSH C101290

N-(benzyloxycarbonyl)-phenylalanyl-tyrosinal results in decreased expression of protein:
- CUX1, SNAI1 (PMID 30964885)

Interactions in context:
- N-(benzyloxycarbonyl)-phenylalanyl-tyrosinal inhibits the reaction [CUX1 protein binds to ESR1 promoter] (PMID 30964885)
- [N-(benzyloxycarbonyl)-phenylalanyl-tyrosinal inhibits the reaction [CUX1 protein binds to ESR1 promoter]] which results in increased expression of ESR1 protein (PMID 30964885)

Effects on cell and tissue processes:
- N-(benzyloxycarbonyl)-phenylalanyl-tyrosinal results in increased negative regulation of cell migration, in Breast, Cell Line, Tumor (PMID 30964885)
